An enzyme

## Reaction
- putrescine + NADPH + H+ + O2 = N-hydroxyputrescine + NADP+ + H2O

## Reactions in KEGG
- Putrescine + NADPH + H+ + Oxygen <=> N-Hydroxyputrescine + NADP+ + H2O (R13286)

## Substrates
- putrescine; NADPH; H+; O2

## Products
- N-hydroxyputrescine; NADP+; H2O

The enzyme described above: putrescine N-hydroxylase
EC 1.14.13.252
Class: Oxidoreductases > Acting on paired donors, with incorporation or reduction of molecular oxygen > With NADH or NADPH as one donor, and incorporation of one atom of oxygen into the other donor
Systematic name: putrescine,NADPH:oxygen oxidoreductase (N-hydroxylating)
Also called: alcA (gene name); pubA (gene name); fbsI (gene name)

## Comment
- Contains FAD. The enzyme, characterized from multiple bacterial species, participates in the biosynthesis of assorted siderophores.

## Orthologs
- putrescine/cadaverine/1,3-diaminopropane N-hydroxylase (alcA, pubA, K27501)

## History
- EC 1.14.13.252 created 2024

## References
- Kadi N et al. Identification of a gene cluster that directs putrebactin biosynthesis in Shewanella species: PubC catalyzes cyclodimerization of N-hydroxy-N-succinylputrescine. J Am Chem Soc 130:10458-9 (2008) PMID:18630910
- Li B et al. Functional Identification of Putrescine C- and N-Hydroxylases. ACS Chem Biol 11:2782-2789 (2016) PMID:27541336
- Lyons NS et al. Kinetic and Structural Characterization of a Flavin-Dependent Putrescine N-Hydroxylase from Acinetobacter baumannii. Biochemistry 61:2607-2620 (2022) PMID:36314559
